# mannonate dehydratase
EC 4.2.1.8
Class: Lyases > Carbon-oxygen lyases > Hydro-lyases
Systematic name: D-mannonate hydro-lyase (2-dehydro-3-deoxy-D-gluconate-forming)
Also called: mannonic hydrolase; mannonate hydrolyase; altronic hydro-lyase; altronate hydrolase; D-mannonate hydrolyase; D-mannonate hydro-lyase

[Reaction]
D-mannonate = 2-dehydro-3-deoxy-D-gluconate + H2O

[Reactions in KEGG]
D-Mannonate <=> 2-Dehydro-3-deoxy-D-gluconate + H2O (R05606)

[Substrates]
D-mannonate

[Products]
2-dehydro-3-deoxy-D-gluconate; H2O

[Pathways]
Pentose and glucuronate interconversions (map00040)
Metabolic pathways (map01100)

[Orthologs]
mannonate dehydratase (uxuA, K01686): E. coli uxuA
mannonate dehydratase (rspA, manD, K08323): E. coli rspA

[History]
EC 4.2.1.8 created 1961, modified 1976

[References]
ASHWELL A et al. A new pathway of uronic acid metabolism. Biochim Biophys Acta 30:186-7 (1958) PMID:13584413
Robert-Baudouy JM and Stoeber FR. [Purification and properties of D-mannonate hydrolyase from Escherichia coli K12] Biochim Biophys Acta 309:473-85 (1973) PMID:4581499
